MNXR205225: reaction in the MetaNetX namespace

Reaction: (5Z,8Z,11Z,14Z)-eicosatetraenoate (MNXM1107770) + H(+) (MNXM1) + O2 (MNXM735438) + NADPH (MNXM738702) = NADP(+) (MNXM5) + 8-hydroxy-(5Z,9E,11Z,14Z)-eicosatetraenoate (MNXM733002) + H2O (WATER)
Mass and charge balanced.
Compounds:
- (5Z,8Z,11Z,14Z)-eicosatetraenoate (MNXM1107770; chebi:32395), C20H31O2, charge -1, SMILES CCCCC/C=C\C/C=C\C/C=C\C/C=C\CCCC(=O)[O-]
- H(+) (MNXM1; mnx:PROTON), H, charge 1, SMILES [H+]
- O2 (MNXM735438; chebi:15379), O2, charge 0, SMILES O=O
- NADPH (MNXM738702; chebi:57783), C21H26N7O17P3, charge -4, SMILES NC(=O)C1=CN([C@@H]2O[C@H](COP(=O)([O-])OP(=O)([O-])OC[C@H]3O[C@@H](N4C=NC5=C4N=CN=C5N)[C@H](OP(=O)([O-])[O-])[C@@H]3O)[C@@H](O)[C@H]2O)C=CC1
- NADP(+) (MNXM5; chebi:58349), C21H25N7O17P3, charge -3, SMILES NC(=O)C1=CC=C[N+]([C@@H]2O[C@H](COP(=O)([O-])OP(=O)([O-])OC[C@H]3O[C@@H](N4C=NC5=C4N=CN=C5N)[C@H](OP(=O)([O-])[O-])[C@@H]3O)[C@@H](O)[C@H]2O)=C1
- 8-hydroxy-(5Z,9E,11Z,14Z)-eicosatetraenoate (MNXM733002; chebi:90716), C20H31O3, charge -1, SMILES CCCCC/C=C\C/C=C\C=C\C(O)C/C=C\CCCC(=O)[O-]
- H2O (WATER; mnx:WATER), H2O, charge 0, SMILES [H]O[H]

The same reaction in each source database:
- VMH HMR_0932: O2 + h + Nicotinamide adenine dinucleotide phosphate - reduced + arachidonate => Water + Nicotinamide adenine dinucleotide phosphate + 8-Hydroxy-5Z,9E,11Z,14Z-Eicosatetraenoic Acid
